A compound

## Properties
* Formula: C16H20N2. C4H4O4
* Exact mass: 356.1736
* Mol weight: 356.41

The compound described above: Pheniramine maleate
KEGG compound C12574

## Comment
* Same as: D01174

## Cross-references
* CAS: 132-20-7
* PubChem: 582964
* ChEBI: 31990
* J-GLOBAL: J422.609G
